# Rv1773c regulon

Organism: Mycobacterium tuberculosis H37Rv
Source: Abasy Atlas

Activated targets (1):
- Rv1773c, transcriptional regulator: weak evidence

Repressed targets (1):
- Rv1774, oxidoreductase: weak evidence

Targets with no stated sign (2):
- espA, ESX-1 secretion-associated protein EspA: weak evidence
- rpoB, DNA-directed RNA polymerase subunit beta: weak evidence

Regulator gene: transcriptional regulator
